Pdyn (MGI:MGI:97535)
Organism: Mus musculus
Type: Gene Ontology causal activity model

Annotated activities:
- Pdyn has neuropeptide hormone activity [PMID 10657497]